EC 4.2.3.182: pristinol synthase

Class: Lyases (EC 4.-.-.-) > Carbon-oxygen lyases (EC 4.2.-.-) > Acting on phosphates (EC 4.2.3.-)
Reaction catalysed:
- (2E,6E)-farnesyl diphosphate + H2O = (+)-(2S,3R,9R)-pristinol + diphosphate
Rhea reactions: (2E,6E)-farnesyl diphosphate + H2O = (+)-(2S,3R,9R)-pristinol + diphosphate (RHEA:54372)
Comments:
- Isolated from the bacterium Streptomyces pristinaespiralis.
Cofactors recorded on its proteins: Mg(2+) (2)
Pathways recorded on its proteins:
- Secondary metabolite biosynthesis; terpenoid biosynthesis (1)
- Sesquiterpene biosynthesis (1)

Swiss-Prot proteins (2 in 2 organisms):
- Streptomyces pristinaespiralis (strain ATCC 25486 / DSM 40338 / CBS 914.69 / JCM 4507 / KCC S-0507 / NBRC 13074 / NRRL 2958 / 5647): SSDG_01120 (B5H7H3)
- Trichoderma atroviride (Hypocrea atroviridis): tatc6 (A0A5S9I252)
